MNXR165064: reaction in the MetaNetX namespace

Reaction: citronellol + NADP(+) = H(+) + NADPH + (2E)-geraniol
Mass and charge balanced.
EC numbers: 1.1.1

The same reaction in each source database:
- MetaCyc RXN-20758: citronellol + NADP+ <= geraniol + NADPH + H+
